MNXR166810: reaction in the MetaNetX namespace

Reaction: a 1,2-diacyl-sn-glycerol + CoA = an acyl-CoA + a 2-acylglycerol
Not balanced or not checked.

The same reaction in each source database:
- Rhea 32947: a 2-acylglycerol + an acyl-CoA = a 1,2-diacyl-sn-glycerol + CoA
